Histidine Metabolism in Salmonella pan-reactome
Subsystem of iYS1720, a genome-scale metabolic model of Salmonella pan-reactome. It holds 14 reactions and 15 genes.

1. Phosphoribosylpyrophosphate synthetase, EC 2.7.6.1
   ATP + Alpha-D-Ribose 5-phosphate => AMP + H+ + 5-Phospho-alpha-D-ribose 1-diphosphate  (cytosol)
   Genes: PrsA
   MetaNetX MNXR103215

2. ATP phosphoribosyltransferase, EC 2.4.2.17
   ATP + 5-Phospho-alpha-D-ribose 1-diphosphate => Diphosphate + 1-(5-Phosphoribosyl)-ATP  (cytosol)
   Genes: HisG
   Rhea 18476, 18475; KEGG R01071; MetaNetX MNXR96132

3. Phosphoribosyl-ATP pyrophosphatase, EC 3.6.1.31
   H2O + 1-(5-Phosphoribosyl)-ATP => H+ + Diphosphate + 1-(5-Phosphoribosyl)-AMP  (cytosol)
   Genes: HisI
   Rhea 22829, 22828; KEGG R04035; MetaNetX MNXR103155

4. Phosphoribosyl-AMP cyclohydrolase, EC 3.5.4.19
   H2O + 1-(5-Phosphoribosyl)-AMP => 1-(5-Phosphoribosyl)-5-[(5-phosphoribosylamino)methylideneamino]imidazole-4-carboxamide  (cytosol)
   Genes: HisI
   Rhea 20049, 20050; KEGG R04037; MetaNetX MNXR103154

5. 1-(5-phosphoribosyl)-5-[(5-phosphoribosylamino)methylideneamino)imidazole-4-carboxamide isomerase, EC 5.3.1.16
   1-(5-Phosphoribosyl)-5-[(5-phosphoribosylamino)methylideneamino]imidazole-4-carboxamide <=> 5-[(5-phospho-1-deoxyribulos-1-ylamino)methylideneamino]-1-(5-phosphoribosyl)imidazole-4-carboxamide  (cytosol)
   Genes: HisA
   Rhea 15471, 15472; KEGG R04640; MetaNetX MNXR103169

6. Imidazole-glycerol-3-phosphate synthase, EC 4.1.3.-, 2.4.2.-
   L-Glutamine + 5-[(5-phospho-1-deoxyribulos-1-ylamino)methylideneamino]-1-(5-phosphoribosyl)imidazole-4-carboxamide => 5-Amino-1-(5-Phospho-D-ribosyl)imidazole-4-carboxamide + D-erythro-1-(Imidazol-4-yl)glycerol 3-phosphate + L-Glutamate + H+  (cytosol)
   Genes: (HisH and HisF) or (b2023 and b2025) or P60664
   Rhea 24796, 24794; KEGG R04558; MetaNetX MNXR100811

7. Imidazoleglycerol-phosphate dehydratase, EC 4.2.1.19
   D-erythro-1-(Imidazol-4-yl)glycerol 3-phosphate => H2O + 3-(Imidazol-4-yl)-2-oxopropyl phosphate  (cytosol)
   Genes: HisB
   Rhea 11041, 11043; KEGG R03457; MetaNetX MNXR100813

8. Histidinol-phosphate transaminase, EC 2.6.1.9
   L-Glutamate + 3-(Imidazol-4-yl)-2-oxopropyl phosphate => 2-Oxoglutarate + L-Histidinol phosphate  (cytosol)
   Genes: HisC
   Rhea 23747, 23745; KEGG R03243; MetaNetX MNXR95852

9. Histidinol-phosphatase, EC 3.1.3.15
   H2O + L-Histidinol phosphate => L-Histidinol + Phosphate  (cytosol)
   Genes: HisB
   Rhea 14466, 14467; KEGG R03013; MetaNetX MNXR100642

10. Histidinol dehydrogenase, EC 1.1.1.23
   H2O + L-Histidinol + 2 NAD+ => 3 H+ + L-Histidine + 2 NADH  (cytosol)
   Genes: HisD
   Rhea 20641, 20642; KEGG R01158; MetaNetX MNXR100587

11. Histidase r, EC 4.3.1.3
   L-Histidine => Ammonium + Urocanate  (cytosol)
   Genes: HutH
   Rhea 21234, 21235; KEGG R01168; MetaNetX MNXR100639 Closed in the default model.

12. Urocanase, EC 4.2.1.49
   H2O + Urocanate => 4-Imidazolone-5-propanoate  (cytosol)
   Rhea 13103, 13101; KEGG R02914; MetaNetX MNXR105150 Closed in the default model.

13. 4 Imidazolone 5 propanoate propionase
   4-Imidazolone-5-propanoate + H2O => N-Formimino-L-glutamate  (cytosol)
   Genes: HutI
   MetaNetX MNXR95027

14. N Formimino L glutamate formiminohydrolase
   H2O + N-Formimino-L-glutamate => Formamide + L-Glutamate  (cytosol)
   Genes: HutG
   MetaNetX MNXR101943